Organism: Homo sapiens
Source: DIANA-TarBase

Experimentally supported targets (30):
IL6ST, MCM5, HDLBP, VAPB, YWHAB, ZNFX1, CEBPG, DYNC1H1, FGF2, STARD7, REXO1, CHD8, EPAS1, TIMP2, U2AF2, GALNT2, XPO6, ATP5F1D, SRRM2, G3BP2, AMPD3, AHNAK, COL6A1, RBM33, RAB11A,
VGLL3, ELF2, RHOBTB3, ATL3, PROCR

microRNA: hsa-miR-619-3p
